MNXR194080: (+)-(1S,2S)-pseudoephedrine:NAD+ 1-oxoreductase

Reaction: NADH (MNXM10) + (S)-2-methylamino-1-phenylpropan-1-one (MNXM1105065) + H(+) (MNXM1) = (1S,2S)-pseudoephedrine (MNXM7716) + NAD(+) (MNXM8)
Mass and charge balanced.
Compounds:
- NADH (MNXM10; chebi:57945), C21H27N7O14P2, charge -2, SMILES NC(=O)C1=CN([C@@H]2O[C@H](COP(=O)([O-])OP(=O)([O-])OC[C@H]3O[C@@H](N4C=NC5=C4N=CN=C5N)[C@H](O)[C@@H]3O)[C@@H](O)[C@H]2O)C=CC1
- (S)-2-methylamino-1-phenylpropan-1-one (MNXM1105065; chebi:145731), C10H14NO, charge 1, SMILES C[NH2+][C@@H](C)C(=O)C1=CC=CC=C1
- H(+) (MNXM1; mnx:PROTON), H, charge 1, SMILES [H+]
- (1S,2S)-pseudoephedrine (MNXM7716; chebi:132296), C10H16NO, charge 1, SMILES C[NH2+][C@@H](C)[C@@H](O)C1=CC=CC=C1
- NAD(+) (MNXM8; chebi:57540), C21H26N7O14P2, charge -1, SMILES NC(=O)C1=CC=C[N+]([C@@H]2O[C@H](COP(=O)([O-])OP(=O)([O-])OC[C@H]3O[C@@H](N4C=NC5=C4N=CN=C5N)[C@H](O)[C@@H]3O)[C@@H](O)[C@H]2O)=C1
EC numbers: 1.1.1.422 (pseudoephedrine dehydrogenase)

The same reaction in each source database:
- KEGG R12522 ((+)-(1S,2S)-pseudoephedrine:NAD+ 1-oxoreductase): (+)-(1S,2S)-Pseudoephedrine + NAD+ <=> (S)-2-Methylamino-1-phenylpropan-1-one + NADH + H+
- MetaCyc RXN-21135: (1S,2S)-pseudoephedrine + NAD+ <= (S)-N-methylcathinone + NADH + H+
- Rhea 62396: (1S,2S)-pseudoephedrine + NAD(+) = (S)-2-methylamino-1-phenylpropan-1-one + NADH + H(+)
